SNX7 (Homo sapiens): relations recorded in Comparative Toxicogenomics Database
Gene-to-gene relations here were derived automatically, often by joining two papers through a shared chemical. They need not mean that one gene acts on the other.

SNX7 has its state changed by AQP7 [PMID 11972053, 32406909]; AQP9 [PMID 11972053, 19341753, 32406909]; AS3MT [PMID 28537708, 32406909]; CTSL [PMID 23968587, 32406909]; GSTO1 [PMID 16930657, 32406909]; PNP [PMID 12928150, 19248796, 32406909]; SLCO1B1 [PMID 16479312, 32406909].
SNX7 is affected by CGP 52608 [PMID 28238834]; Lactic Acid [PMID 30851411]; N(alpha)-methyl-L-tryptophan [PMID 31054353]; antimycin A [PMID 33512557]; arsenite(3-) [PMID 32406909]; benzo[a]pyrene [PMID 27901495]; copper(II) sulfate [PMID 19549813]; dicrotophos [PMID 28302478]; doxorubicin [PMID 29803840]; hydrogen peroxide [PMID 20044591]; quercetin [PMID 21632981].
SNX7 is in a complex with G3BP1; RORA.